Pathway figure: Proposed pathway for RQ biosynthesis in C
Paper: The kynurenine pathway is essential for rhodoquinone biosynthesis in Caenorhabditis elegans. Paloma M. Roberts Buceta, et al. J Biol Chem. 2019 Jul 12;294(28):11047-11053. PMC6635453, F5
Text mining of the figure suggests these Caenorhabditis elegans genes: coq-2, coq-6, coq-3, coq-5
Text mining of the figure suggests these Homo sapiens genes: COQ2, COQ6, COQ3, COQ5

Caption: Proposed pathway for RQ biosynthesis in C. elegans. Either 3HAA or AA are proposed to be arylamine precursors to RQ. The Q biosynthetic enzymes, COQ-2 and COQ-6, may be used to form the common precursor, 2-amino-3,4-dihydroxy-5-nonaprenylbenzoic acid (compound 4). O-Methylation of compound 4 can be achieved using a S-adenosylmethionine–dependent methyltransferase, most likely COQ-3. The resulting compound 5 must be decarboxylated and hydroxylated, respectively, using the COQ enzyme(s), which would be analogous to those used in the Q biosynthetic pathway, to form the final 1,4-hydroquinone precursor to RQH2 (compound 6). The COQ-5 C-methyltransferase is proposed to catalyze the final methylation step to form RQH2, which can be oxidized to RQ. In C. elegans, R represents a tail with nine isoprenoid units (n = 9).
